Pathway figure: SLC29A’s involvement in the regulation of autophagy
Paper: SLC29A1/ENT1 and SLC29A3/ENT3 differentially regulate autophagy. Bhawana Bissa, et al. Autophagy. 2026 Mar 5;22(6). PMC13185436, F10
Automatic matches of the figure's words to Homo sapiens gene names (unchecked): ADO, SLC29A3, SLC29A1, BECN1, BCL2, MTOR
Automatic matches of the figure's words to Mus musculus gene names (unchecked): Ado, Slc29a3, Slc29a1, Becn1, Bcl2, Mtor

Caption: Schematic representation of SLC29A’s involvement in the regulation of autophagy. SLC29A1 and SLC29A3 differentially regulate autophagy through distinct mechanisms. High SLC29A1 expression facilitates Ado efflux, reducing IC Ado and AMP levels, which leads to decreased PRKAA/AMPK phosphorylation and suppression of autophagy initiation. SLC29A1 also enhances BECN1-BCL2 binding, further inhibiting autophagy. In contrast, SLC29A3 promotes lysosomal Ado efflux into the cytosol, increasing intracellular Ado and AMP concentrations, thereby activating PRKAA, inhibiting MTOR, and enhancing autophagy. SLC29A3 also upregulates autophagy related (ATG) gene expression through currently unknown pathways. Large, curved arrows indicate the signaling pathways and molecular players influenced by SLC29A1 (red) and SLC29A3 (orange), while small arrows represent the direction of change associated with each transporter
